Relations of Homo sapiens GOLGA2P2Y in Comparative Toxicogenomics Database, through Pathway Commons
Pathway Commons computed the links between genes from records about chemicals. Many just mean that two genes share a chemical or a treatment in the cited papers.

GOLGA2P2Y has its expression controlled by INS [PMID 28628672].
GOLGA2P2Y is affected by 3-isobutyl-1-methyl-7H-xanthine [PMID 28628672]; 4,4'-sulfonyldiphenol [PMID 28628672]; dexamethasone [PMID 28628672]; indometacin [PMID 28628672].